EC 2.7.8.1: ethanolaminephosphotransferase (BRENDA) (part 2 of 2)

Mancini, A.; Del Rosso, F.; Roberti, R.; Orvietani, P.; Coletti, L.; Binaglia, L. Purification of ethanolaminephosphotransferase from bovine liver microsomes (1999), Biochim. Biophys. Acta, 1437, 80-92.
Organisms: Bos taurus
Protein: dual-specificity enzyme, activity of EC 2.7.8.1 and EC 2.7.8.2
Substrates and products: CDP-choline + 1,2-diacylglycerol -> CMP + phosphatidylcholine; CDP-ethanolamine + 1,2-diacylglycerol -> CMP + a phosphatidylethanolamine
Metals and ions: Mn2+ (required)
KM: 0.00057 mM for CDP-ethanolamine (37°C, pH 8.2); 0.00071 mM for CDP-ethanolamine (cosubstrate CDP-choline, 37°C, pH 8.2); 0.04 mM for CDP-choline (37°C, pH 8.2); 0.274 mM for CDP-ethanolamine (cosubstrate CDP-choline, 37°C, pH 8.2)
Localisation: microsome
Source tissue: liver
Subunits: x * 38000, SDS-PAGE
Molecular weight: 38000 Da (x * 38000, SDS-PAGE)
Purification: shows activities of both EC 2.7.8.1 and EC 2.7.8.2

McMaster, C.R.; Bell, R.M. CDP-ethanolamine:1,2-diacylglycerol ethanolaminephosphotransferase (1997), Biochim. Biophys. Acta, 1348, 117-123.
Organisms: Glycine max, Mesocricetus auratus, Rattus norvegicus, Saccharomyces cerevisiae
Protein: soy bean, dual-specificity enzyme, activity of EC 2.7.8.1 and EC 2.7.8.2 [Glycine max]
Substrates and products: CDP-ethanolamine + 1,2-diacylglycerol -> CMP + a phosphatidylethanolamine [Rattus norvegicus, Saccharomyces cerevisiae, Glycine max, Mesocricetus auratus]; broad substrate specificity, overview [Rattus norvegicus, Saccharomyces cerevisiae, Glycine max, Mesocricetus auratus]
Localisation: integral membrane protein, overview on localization [Rattus norvegicus, Saccharomyces cerevisiae, Glycine max, Mesocricetus auratus]
Source tissue: CHO cell [Mesocricetus auratus]; overview [Rattus norvegicus, Saccharomyces cerevisiae, Glycine max, Mesocricetus auratus]
Subunits: x * 44500, deduced from gene sequence [Saccharomyces cerevisiae]
Molecular weight: 44500 Da (x * 44500, deduced from gene sequence) [Saccharomyces cerevisiae]
Cloning: overview [Rattus norvegicus, Saccharomyces cerevisiae, Glycine max, Mesocricetus auratus]
Purification: overview [Rattus norvegicus, Saccharomyces cerevisiae, Glycine max, Mesocricetus auratus]

Yang, W.; Moroney, J.V.; Moore, T.S. Membrane lipid biosynthesis in Chlamydomonas reinhardtii: ethanolaminephosphotransferase is capable of synthesizing both phosphatidylcholine and phosphatidylethanolamine (2004), Arch. Biochem. Biophys., 430, 198-209.
Organisms: Chlamydomonas reinhardtii
Protein: CHLRE_12g538450v5 (Q6U9W9)
Substrates and products: CDP-choline + 1,2-diacylglycerol -> CMP + phosphatidylcholine; CDP-ethanolamine + 1,2-diacylglycerol -> CMP + a phosphatidylethanolamine
Inhibitors (-): CDP-choline; CDP-ethanolamine; CMP
KM: 0.061 mM for CDP-ethanolamine (pH 7.5, microsomal protein preparation); 10.7 mM for CDP-choline (pH 7.5, microsomal protein preparation)
Localisation: microsome
Names used: diacylglycerol:CDP-ethanolamine ethanolaminephosphotransferase

Boumann, H.A.; de Kruijff, B.; Heck, A.J.; de Kroon, A.I. The selective utilization of substrates in vivo by the phosphatidylethanolamine and phosphatidylcholine biosynthetic enzymes Ept1p and Cpt1p in yeast (2004), FEBS Lett., 569, 173-177.
Organisms: Saccharomyces cerevisiae
Protein: enzyme form Cpt1p; enzyme form Ept1p
Substrates and products: CDP-dimethylethanolamine + 1,2-diacylglycerol -> CMP + phosphatidyldimethylethanolamine (enzyme form Cpt1p); CDP-monomethylethanolamine + 1,2-diacylglycerol -> CMP + phosphatidylmonomethylethanolamine (CDP-monomethylethanolamine is the preferred substrate for enzyme form Ept1p); CDP-propanolamine + 1,2-diacylglycerol -> CMP + phosphatidylpropanolamine
Names used: Cpt1p; Ept1p

Lin, W.; Arthur, G. Phospholipids are synthesized in the G2/M phase of the cell cycle (2007), Int. J. Biochem. Cell Biol., 39, 597-605.
Organisms: Homo sapiens
Natural substrates and products: glycerophospholipid synthesis is very active in G2/M phase of MCF-7 cells
Source tissue: MCF-7 cell (enzyme activity increases progressively through S and G2/M phases to a level that is 126% of unsynchronized cells)

Horibata, Y.; Hirabayashi, Y. Identification and characterization of human ethanolaminephosphotransferase1 (2007), J. Lipid Res., 48, 503-508.
Organisms: Homo sapiens
Protein: SELI (Q8WU57), SELENOI (Q9C0D9)
Natural substrates and products: CDP-ethanolamine + diacylglycerol -> phosphatidylethanolamine + CMP; CDP-ethanolamine-specific activity
Substrates and products: CDP-choline + diacylglycerol -> phosphatidylcholine + CMP (only at CDP-choline concentrations higher than 25 micromolar, pH 8, 10 min, 37°C, in presence of 0.0002% Tween 20, 1 mM EGTA, 5 mM MnCl2); CDP-ethanolamine + 1,2-diacylglycerol -> CMP + a phosphatidylethanolamine (enzyme specifically uses CDP-ethanolamine as the phosphobase donor); CDP-ethanolamine + diacylglycerol -> phosphatidylethanolamine + CMP (pH 8, 10 min, 37°C, in presence of 0.0002% Tween 20, 1 mM EGTA, 5 mM MnCl2; product: reaction stop with 1:1 (v/v) mixture chloroform:methanol)
Metals and ions: Mg2+ (or Mn2+, required. Activity increases with concentration of Mg2+ at least up to 30 mM, no activation below 5 mM); Mg2+ (optimum concentration: 30 mM); Mn2+ (or Mg2+, required. Maximal activity at 5 mM Mn2+); Mn2+ (optimum concentration: 5 mM)
Inhibitors (-): Mn2+ (inhibitory at concentrations higher than 5 mM)
KM: 0.0018 mM for CDP-ethanolamine (pH 8.0, 37°C); 1800 mM for CDP-ethanolamine (5 mM Mn2+, pH8, 37°C)
Specific activity: 0.0763 µmol/min/mg (5 mM Mn2+, pH 8, 37°C)
Source tissue: brain (high expression in cerebellum); brain (tissue of highest expression level, especially in cerebellum followed by occipital pole and frontal lobe, revealed by RT-PCR and Northern blot); heart (RT-PCR and Northern blot); kidney (low expression levels, revealed by RT-PCR and Northern blot); liver (RT-PCR and Northern blot); lung (RT-PCR and Northern blot); enzyme is ubiquitously expressed in multiple tissues; pancreas (RT-PCR and Northern blot); placenta (RT-PCR and Northern blot); skeletal muscle (RT-PCR and Northern blot)
Molecular weight: 45180 Da (deduced from primary structure)
pI: 6.1 (deduced from primary structure)
Cloning: fom cDNA in pET23a for expression in Escherichia coli BL21 (DE3) pLysS
Purification: membrane precipitation by centrifugation a 100000g for 60 min
Names used: CDP-ethanolamine:diacylglycerol ethanolaminephosphotransferase; EPT; ethanolaminephosphotransferase 1; hEPT1; hEPT1 (human EPT1, 27% amino acid sequence identity to human choline/ethanolaminephosphotransferase, hCEPT); selenoprotein 1

Fagone, P.; Jackowski, S. Phosphatidylcholine and the CDP-choline cycle (2013), Biochim. Biophys. Acta, 1831, 523-532.
Organisms: Homo sapiens
Protein: CEPT1 (Q9Y6K0)
Natural substrates and products: CDP-choline + 1,2-diacyl-sn-glycerol <=> CMP + a phosphatidylcholine; CDP-ethanolamine + 1,2-diacyl-sn-glycerol <=> CMP + a phosphatidylethanolamine
Substrates and products: the enzyme has dual specificity for both CDP-choline, EC 2.7.8.2, and CDP-ethanolamine
Function: malfunction (reduction of phosphatidylcholine, e.g. by bacterial infection, results in apoptosis); metabolism (the CDP-choline and CDP-ethanolamine pathways are separate routes of phospholipid biosynthesis in mammalian cells, although the CEPT is probably a participant in both pathways. Physiological role of the CDP-choline pathway, overview)
Expression: expression of the gene encoding CPT, EC 2.7.8.2, but not CEPT increases during lipopolysaccahride-induced endoplasmic reticulum biogenesis in B-lymphocytes
Localisation: endoplasmic reticulum; membrane (an integral membrane protein); microsome; CPT/CEPT enzymes reside in multiple subcellular membranes that can move among organelles; nuclear membrane
Source tissue: B-lymphocyte
Names used: CEPT; choline-ethanolamine phosphotransferase; CPT/CEPT; cf. EC 2.7.8.2

Vacaru, A.M.; van den Dikkenberg, J.; Ternes, P.; Holthuis, J.C. Ceramide phosphoethanolamine biosynthesis in Drosophila is mediated by a unique ethanolamine phosphotransferase in the Golgi lumen (2013), J. Biol. Chem., 288, 11520-11530.
Organisms: Drosophila melanogaster
Protein: bbc (A1Z9E0)
Natural substrates and products: CDP-ethanolamine + 1,2-diacyl-sn-glycerol <=> CMP + a phosphatidylethanolamine
Function: evolution (the enzyme belongs to the CEPT subfamily)
Localisation: endoplasmic reticulum (exclusive)
Cloning: gene bbc, DNA and amino acid sequence determination and analysis, phylogenetic analysis, recombinant expression from vector mammalian expression vector pcDNA3.1/V5-His-TOPO in HeLa cells and in Drosophila S2 cells
Names used: Bb in a boxcar, isoform B (UniProt); bbc; CEPT; CG6016 (locus name); dCCS2; ethanolamine phosphotransferase

Zayed, M.A.; Jin, X.; Yang, C.; Belaygorod, L.; Engel, C.; Desai, K.; Harroun, N.; Saffaf, O.; Patterson, B.W.; Hsu, F.F.; Semenkovich, C.F. CEPT1-mediated phospholipogenesis regulates endothelial cell function and ischemia-induced angiogenesis through PPARalpha (2020), Diabetes, 70, 549-561 .
Organisms: Homo sapiens, Mus musculus
Protein: CEPT1 (Q9Y6K0) (cf. EC 2.7.8.2) [Homo sapiens]; Cept1 (Q8BGS7) (cf. EC 2.7.8.2) [Mus musculus]
Function: physiological function (endothelial cells of mice carrying a conditional endothelial cell-specific deletion of Cept1 demonstrate decreased proliferation, migration, and tubule formation, and mice carrying the conditional deletion have reduced perfusion and angiogenesis in ischemic hind-limbs. Peripheral ischemic recovery and PPARalpha signaling is further compromised by Streptozotocin-induced diabetes, and ameliorated by feeding fenofibrate) [Mus musculus]
Source tissue: artery (CEPT1 is elevated in diseased lower extremity arterial intima of individuals with peripheral arterial disease and diabetes) [Homo sapiens, Mus musculus]; carotid artery (CEPT1 is elevated in carotid plaque of patients with diabetes) [Homo sapiens, Mus musculus]; endothelium (CEPT1 is elevated in diseased lower extremity arterial intima of individuals with peripheral arterial disease and diabetes) [Homo sapiens, Mus musculus]
Names used: CEPT1 (cf. EC 2.7.8.2) [Homo sapiens, Mus musculus]; choline/ethanolaminephosphotransferase 1 [Mus musculus]

Horibata, Y.; Elpeleg, O.; Eran, A.; Hirabayashi, Y.; Savitzki, D.; Tal, G.; Mandel, H.; Sugimoto, H. EPT1 (selenoprotein I) is critical for the neural development and maintenance of plasmalogen in humans (2018), J. Lipid Res., 59, 1015-1026 .
Organisms: Homo sapiens
Protein: SELENOI (Q9C0D9), CEPT1 (Q9Y6K0) (CEPT1 (Q9Y6K0): cf. EC 2.7.8.2)
Function: physiological function (CEPT1 is important for phosphatidylethanolamine formation from fatty acids such as 32:2, 32:1, 34:2, and 34:1. Brefeldin A treatment does not significantly affect the levels of the different phosphatidylethanolamine species. CEPT1 greatly prefers diacylglycerols 16:0-18:1 to other acceptors); physiological function (EPT1 is important for the de novo biosynthesis of 1-alkenyl-2-acyl-glycerophosphoethanolamine. EPT1 also contributed to the synthesis of phosphatidylethanolamine species containing the fatty acids 36:1, 36:4, 38:5, 38:4, 38:3, 40:6, 40:5, and 40:4. EPT1 prefers 1-alkyl-2-acyl-glycerol 16-20:4 over 1,2-diacylglycerol 18:0-20:4 over 1,2-diacylglycerol 16:0-18:1 and 1-alkyl-2-acyl-glycerol 16-18:1 species as lipid acceptors)
Localisation: endoplasmic reticulum; Golgi apparatus
Source tissue: HEK-293 cell
Names used: CEPT1 (cf. EC 2.7.8.2); EPT1

Pawlowic, M.C.; Hsu, F.F.; Moitra, S.; Biyani, N.; Zhang, K. Plasmenylethanolamine synthesis in Leishmania major (2016), Mol. Microbiol., 101, 238-249 .
Organisms: Leishmania major
Protein: LMJF_18_0810 (Q4QDW1)
Function: physiological function (ethanolamine phosphotransferase-null parasites are largely devoid of plasmenylethanolamine and fully viable in regular medium but fail to proliferate in the absence of fetal bovine serum. They exhibit significant abnormalities in the synthesis and localization of GPI-anchored surface molecules. Ethanolamine phosphotransferase-null mutants also show attenuated virulence in BALB/c mice)
Names used: LMJF_18_0810

Bai, Y.; Zhu, X.; Guo, X.; Zhang, W.; Zhang, G.; Chen, H.; Zhang, Q. Molecular cloning and functional characterization of GmAAPTs from soybean (Glycine max) (2020), Plant Signal. Behav., 16, 1845048 .
Organisms: Glycine max
Protein: LOC100782910 (K7K808), AAPT1 (Q39810)
Substrates and products: CDP-choline + 1,2-diacyl-sn-glycerol -> CMP + a phosphatidylcholine; CDP-ethanolamine + 1,2-diacyl-sn-glycerol -> CMP + a phosphatidylethanolamine
Function: physiological function (isoforms AAPT1 and AAPT2 contribute to phosphatidylcholine and phosphatidylethanolamine synthesis and exhibit choline/ethanolamine phosphotransferase-like enzymatic properties. The overexpression of AAPT1 and AAPT2 in Arabidopsis leads to reduced levels of seed triacylglycerol and polyunsaturated fatty acids and decreases seed germination under freezing stress)
Localisation: endoplasmic reticulum; Golgi apparatus
Cloning: expression in Arabidopsis thaliana
Names used: AAPT1; AAPT2; aminoalcoholphosphotransferase (cf. EC 2.7.8.2); Glyma.02G128300; Glyma.12G081900